Caption: The anti-glycolytic and apoptotic effect of high-dose vitamin-C on tumor cell toxicity. High-dose Vit-C can destroy cancer cells by utilizing two different pathways that work in tandem. Initially, by producing hydroxyl radical (OH•) through the Fenton reaction, extracellular H2O2 may effectively kill cancer cells []. High amounts of Fe (III) ions in the cancer microenvironment promote the oxidation of Vit-C from the ascorbate radical to DHA and Fe (II). After the generation of Fe(II), the ion enters an oxidation process via O2, resulting in the formation of superoxide (O2•−), which will be consequently converted to H2O2 and O2 by superoxide dismutase (SOD). Transferrin in the extracellular space traps Fe (III) and binds to the TfR receptor, and oxidizes the Fe(III) to Fe(II), resulting in the formation of LIP inside the tumor cell. The generated extracellular H2O2 can also diffuse directly inside tumor cells via aquaporins [], interacting with Fe(II) to form OH•, which is hazardous to cancer cells. Then, ascorbate and the ascorbate radical recycle Fe(III) to Fe(II), to form DHA, with the generation of intercellular ROS leading to cell death by apoptosis. Second, the extracellular oxidation process of ascorbate to DHA in large quantities results in DHA uptake by glucose transporter 1 (GLUT-1). DHA is then reduced by glutathione (GSH) and NADPH to high amounts of intercellular ROS, activating poly(ADP-ribose) polymerase (PARP), which in turn consumes cellular NAD+, a co-factor of GADPH. As a result of the inhibition of GADPH, ATP production via glycolysis stops, leading to energy crisis []. In addition, the intercellular ROS generated by DHA oxidation can raise the metabolites and enzymatic activity in the pentose phosphate pathway (PPP), block the tri-carboxylic acid (TCA) cycle, and increase oxygen uptake, disrupting intracellular metabolic balance and resulting in irreversible cell death, due to an energy crisis. G6P, glucose-6-phosphate; farctose-6-phosphate, F-6-P; Gly-al-3P, glyceraldehyde 3-phosphate; GSSG, glutathione disulfide; SVCT, sodium-dependent vitamin C transporters, ROS, reactive oxygen species; PPP, pentose phosphate pathway; 1,3-P-gly,1,3-phosphglycerate; 3-P-gly, 3-phosphglycerate; P-Enole-P, phospo enol pyruvate; Ac-Coa, acetyl coenzyme A; GADPH, glyceraldehyde 3-phosphate dehydrogenase.
Paper: High-Dose Vitamin C for Cancer Therapy. Ali Mussa, et al. Pharmaceuticals (Basel). 2022 Jun;15(6):711. PMC9231292, F2
Pathway figure: High-Dose Vitamin C for Cancer Therapy
